UDP-N-acetyl-beta-L-fucosamine (cpd31339) in ModelSEED biochemistry

formula C17H25N3O16P2, charge -2, mass 591.0867; SMILES CC(=O)N[C@@H]1[C@@H](OP(=O)([O-])OP(=O)([O-])OC[C@H]2O[C@@H](n3ccc(=O)[nH]c3=O)[C@H](O)[C@@H]2O)O[C@@H](C)[C@@H](O)[C@H]1O; InChIKey INJACODUUNZJCO-NAGKVERXSA-L

Synonyms: UDP-2-acetamido-2,6-dideoxy-L-galactose(2-); UDP-L-FucNAc; uridine 5'-[3-(2-acetamido-2,6-dideoxy-beta-L-galactopyranosyl) diphosphate]

KEGG C20774; MetaCyc CPD-15644; ChEBI 62241

Formed in:
- UDP-2-acetamido-2,6-dideoxy-beta-L-talose <=> UDP-N-acetyl-beta-L-fucosamine (rxn40418, EC 5.1.3.28)
- H2O + UDP-2,6-dideoxy-2-acetamidino-beta-L-galactose => NH3 + UDP-N-acetyl-beta-L-fucosamine (rxn48139)
Consumed in:
- Undecaprenyl diphospho N-acetyl-glucosamine + UDP-N-acetyl-beta-L-fucosamine <=> UDP + H+ + alpha-L-FucNAc-(1->3)-alpha-D-GlcNAc-PP-Und (rxn58862)
- UDP-N-acetyl-beta-L-fucosamine + alpha-L-FucNAc-(1->3)-alpha-D-GlcNAc-PP-Und <=> UDP + H+ + alpha-L-FucNAc-(1->3)-alpha-L-FucNAc-(1->3)-alpha-D-GlcNAc-PP-Und (rxn59110)